pinitol biosynthesis II (MetaCyc pathway)

4 reactions in ModelSEED biochemistry, ordered through shared intermediates.

1. NADP + D-Pinitol <=> NADPH + H+ + D-5-O-Methyl-2,3,5/4,6-pentahydroxycyclohexanone
  D-pinitol:NADP+ oxidoreductase, rxn02501; EC 1.1.1.142; dG'0 2.2 +/- 0.4 kcal/mol (eQuilibrator)
2. NAD + Sequoyitol <=> NADH + H+ + D-5-O-Methyl-2,3,5/4,6-pentahydroxycyclohexanone
  5-O-Methyl-myo-inositol:NAD+ oxidoreductase, rxn02500; EC 1.1.1.143; dG'0 2.2 +/- 0.4 kcal/mol (eQuilibrator)
3. S-Adenosyl-homocysteine + H+ => S-Adenosyl-L-methionine + L-Inositol
  S-adenosyl-L-methionine:1D-myo-inositol 4-methyltransferase, rxn40954; EC 2.1.1.129, 2.1.1.40
4. S-Adenosyl-L-methionine + L-Inositol <=> S-Adenosyl-homocysteine + H+ + Sequoyitol
  S-adenosyl-L-methionine:1D-myo-inositol 4-methyltransferase, rxn22532; EC 2.1.1.-

Classes: Pinitol Biosynthesis; Cyclitol Biosynthesis; Sugar Alcohol Biosynthesis; Sugar Derivative Biosynthesis; Secondary Metabolite Biosynthesis